dehydroabietadienal (cpd25399) in ModelSEED biochemistry

formula C20H28O, charge 0, mass 284.0; SMILES CC(C)c1ccc2c(c1)CCC1[C@](C)(C=O)CCC[C@]21C; InChIKey YCLCHPWRGSDZKL-NRRUETGQSA-N

MetaCyc CPD-8724

Formed in:
- dehydroabietadiene-diol <=> H2O + dehydroabietadienal (rxn24989)
- NADP + 1-eicosanol => NADPH + 13 H+ + dehydroabietadienal (rxn36113, EC 1.1.1.71)
- NAD + 1-eicosanol => NADH + 13 H+ + dehydroabietadienal (rxn36114, EC 1.1.1.71)
- NADP + Abietol => NADPH + 3 H+ + dehydroabietadienal (rxn36232, EC 1.1.1.71)
- NAD + Abietol => NADH + 3 H+ + dehydroabietadienal (rxn36233, EC 1.1.1.71)
- NADP + levopimaradienol => NADPH + 3 H+ + dehydroabietadienal (rxn36252, EC 1.1.1.71)
- NAD + levopimaradienol => NADH + 3 H+ + dehydroabietadienal (rxn36253, EC 1.1.1.71)
- NADP + neoabietadienol => NADPH + 3 H+ + dehydroabietadienal (rxn36268, EC 1.1.1.71)
- NAD + neoabietadienol => NADH + 3 H+ + dehydroabietadienal (rxn36269, EC 1.1.1.71)
- NADP + Palustradienol => NADPH + 3 H+ + dehydroabietadienal (rxn36280, EC 1.1.1.71)
- NAD + Palustradienol => NADH + 3 H+ + dehydroabietadienal (rxn36281, EC 1.1.1.71)
- NADP + dehydroabietadienol <=> NADPH + H+ + dehydroabietadienal (rxn36288, EC 1.1.1.71)
- NAD + dehydroabietadienol <=> NADH + H+ + dehydroabietadienal (rxn36289, EC 1.1.1.71)
- NADP + Isopimaradienol => NADPH + 3 H+ + dehydroabietadienal (rxn36292, EC 1.1.1.71)
- NAD + Isopimaradienol => NADH + 3 H+ + dehydroabietadienal (rxn36293, EC 1.1.1.71)
- NADPH + (5Z,7E,9E,14Z,17Z)-Eicosapentaenoate => H2O + NADP + dehydroabietadienal (rxn36343, EC 1.2.1.5)
- NADH + (5Z,7E,9E,14Z,17Z)-Eicosapentaenoate => H2O + NAD + dehydroabietadienal (rxn36344, EC 1.2.1.5)
- NADPH + Eicosapentaenoic acid => H2O + NADP + dehydroabietadienal (rxn36357, EC 1.2.1.5)
- NADH + Eicosapentaenoic acid => H2O + NAD + dehydroabietadienal (rxn36358, EC 1.2.1.5)
- NADPH + Arachidic acid => H2O + NADP + 10 H+ + dehydroabietadienal (rxn36371, EC 1.2.1.5)
- NADH + Arachidic acid => H2O + NAD + 10 H+ + dehydroabietadienal (rxn36372, EC 1.2.1.5)
- NADPH + Arachidonate => H2O + NADP + 2 H+ + dehydroabietadienal (rxn36385, EC 1.2.1.5)
- NADH + Arachidonate => H2O + NAD + 2 H+ + dehydroabietadienal (rxn36386, EC 1.2.1.5)
- NADPH + Icosenoic acid => H2O + NADP + 8 H+ + dehydroabietadienal (rxn36424, EC 1.2.1.5)
- NADH + Icosenoic acid => H2O + NAD + 8 H+ + dehydroabietadienal (rxn36425, EC 1.2.1.5)
- NADPH + 8,11,14-Icosatrienoate => H2O + NADP + 4 H+ + dehydroabietadienal (rxn36572, EC 1.2.1.5)
- NADH + 8,11,14-Icosatrienoate => H2O + NAD + 4 H+ + dehydroabietadienal (rxn36573, EC 1.2.1.5)
- NADPH + eicosatetraenoate => H2O + NADP + 2 H+ + dehydroabietadienal (rxn36584, EC 1.2.1.5)
- NADH + eicosatetraenoate => H2O + NAD + 2 H+ + dehydroabietadienal (rxn36585, EC 1.2.1.5)
- NADPH + 11Z, 13Z-eicosadienoate => H2O + NADP + 6 H+ + dehydroabietadienal (rxn36625, EC 1.2.1.5)
- NADH + 11Z, 13Z-eicosadienoate => H2O + NAD + 6 H+ + dehydroabietadienal (rxn36626, EC 1.2.1.5)
- NADPH + 11E, 13E-eicosadienoate => H2O + NADP + 6 H+ + dehydroabietadienal (rxn36627, EC 1.2.1.5)
- NADH + 11E, 13E-eicosadienoate => H2O + NAD + 6 H+ + dehydroabietadienal (rxn36628, EC 1.2.1.5)
- NADPH + (11Z,13E)-eicosadienoate => H2O + NADP + 6 H+ + dehydroabietadienal (rxn36629, EC 1.2.1.5)
- NADH + (11Z,13E)-eicosadienoate => H2O + NAD + 6 H+ + dehydroabietadienal (rxn36630, EC 1.2.1.5)
- NADPH + (11E,13Z)-eicosadienoate => H2O + NADP + 6 H+ + dehydroabietadienal (rxn36631, EC 1.2.1.5)
- NADH + (11E,13Z)-eicosadienoate => H2O + NAD + 6 H+ + dehydroabietadienal (rxn36632, EC 1.2.1.5)
Consumed in:
- NADPH + O2 + dehydroabietadienal => H2O + NADP + Dehydroabietate (rxn24990, EC 1.14.13.-)
- O2 + Reduced flavin + dehydroabietadienal <=> H2O + 2 H+ + Dehydroabietate + Flavin (rxn46672)